Target: 3b+UBA52
Organism: Homo sapiens
Identifier: complex of P59633_P62987

Regulation collected from pathway and interaction resources:
1. ADRM1+PSMA1+PSMA2+PSMA3+PSMA4+PSMA5+PSMA6+PSMA7+PSMB1+PSMB2+PSMB3+PSMB4+PSMB5+PSMB6+PSMB7+PSMC1+PSMC2+PSMC3+PSMC4+PSMC5+PSMC6+PSMD1+PSMD11+PSMD12+PSMD13+PSMD14+PSMD2+PSMD3+PSMD4+PSMD6+PSMD7+PSMD8+SEM1 complex inhibits 3b+UBA52 [SIGNOR; PMID 15571818]